MNXR172472: [acyl-carrier-protein] S-malonyltransferase

Reaction: Methylmalonyl-[acyl-carrier protein] + CoA = methylmalonyl-CoA + acyl carrier protein
Not balanced or not checked.
EC numbers: 2.3.1.39 ([acyl-carrier-protein] S-malonyltransferase)

The same reaction in each source database:
- SABIO-RK 14636: Holo-[acyl-carrier protein] + 2-Methylmalonyl-CoA = Coenzyme A + Methylmalonyl-[acyl-carrier protein]
